Aldicarb
Danio rerio, Comparative Toxicogenomics Database, MeSH D000448

Effects on cell and tissue processes:
- Aldicarb results in decreased notochord morphogenesis, in Notochord (PMID 24136191)
